MAP4: innate immunity interactions
Curated in InnateDB. Organism: Homo sapiens.

- GRK5 physically associates with MAP4 (physical association). pull down, epithelial cell, breast adenocarcinoma cell line, PMID 22952844
- RORA physically associates with MAP4 (physical association). two hybrid, PMID 15604093